DCAF13 (DDB1 and CUL4 associated factor 13)
Homo sapiens, CollecTRI2

Regulator class: candidate transcription cofactor
Content: signed links from curated resources and from text mining of abstracts (ExTRI2); counts in brackets are statements of an increase or a decrease

Activated targets (4):
- CDK1 (cyclin dependent kinase 1): ExTRI2; PMID 31492966
- H2AX (H2A.X variant histone): ExTRI2; PMID 37855431
- KDM5B (lysine demethylase 5B): ExTRI2; PMID 37855431
- KDM5C (lysine demethylase 5C): ExTRI2; PMID 37855431

Repressed targets (10):
- BAX (BCL2 associated X, apoptosis regulator): ExTRI2; PMID 38163876
- CDKN1A (cyclin dependent kinase inhibitor 1A): ExTRI2; PMID 38163876
- DTX3 (deltex E3 ubiquitin ligase 3): ExTRI2 (0 up, 2 down); PMID 33300431
- FAS (Fas cell surface death receptor): ExTRI2; PMID 38163876
- PERP (p53 apoptosis effector related to PMP22): ExTRI2 (0 up, 2 down); PMID 35178836
- PIDD1 (p53-induced death domain protein 1): ExTRI2; PMID 38163876
- PMP22 (peripheral myelin protein 22): ExTRI2; PMID 35178836
- RAD51 (RAD51 recombinase): ExTRI2; PMID 37855431
- SUV39H1 (SUV39H1 histone lysine methyltransferase): ExTRI2 (0 up, 2 down); PMID 30111536, 37855431
- TP53 (tumor protein p53): ExTRI2 (0 up, 2 down); PMID 35178836, 38163876
